Kinetic measurements of one enzymatic reaction
Arabidopsis thaliana: enzyme, NHX1 (Q68KI4). Source: Vacuolar Na+/H+ antiporter cation selectivity is regulated by calmodulin from within the vacuole in a Ca2+- and pH-dependent manner (PMID 16249341).
  - forward direction
Arabidopsis thaliana: enzyme, NHX1 (Q68KI4), CML18 (Q9M8U1). Source: Vacuolar Na+/H+ antiporter cation selectivity is regulated by calmodulin from within the vacuole in a Ca2+- and pH-dependent manner (PMID 16249341).
  - forward direction
Saccharomyces cerevisiae: enzyme, VNX1 (P42839). Source: Identification and characterization of Vnx1p, a novel type of vacuolar monovalent cation/H+ antiporter of Saccharomyces cerevisiae (PMID 17588950).
  - forward direction; rate law Michaelis-Menten; pH 7.5; Km(H+) 0.0822 ± 0.016 M, concentration(K+) 0.05 M

Reaction: K+ + H+ <-> K+ + H+ (SABIO-RK)